# Solute carrier family 26 member 10 (gene SLC26A10, UniProt Q8NG04, HMDBP07428, locus 12q13)

Organism: Homo sapiens
Location: Membrane; Multi-pass membrane protein (Potential)
General function: Involved in transporter activity
Specific function: Chloride/bicarbonate exchanger
Domains: STAS (PF01740), Sulfate_transp (PF00916)

## Associated metabolites
Hydrogen carbonate; Chloride ion

## Gene Ontology
Component: cell part; membrane part; intrinsic to membrane; integral to membrane
Function: transporter activity
Process: transmembrane transport; transport; establishment of localization

## References
PMID 14702039, PMID 16541075, PMID 16959974, PMID 11087667, PMID 12759755